Reaction: S-adenosyl-L-homocysteine + 6-geranylgeranyl-2,3-dimethylbenzene-1,4-diol + H(+) = S-adenosyl-L-methionine + 6-geranylgeranyl-2-methylbenzene-1,4-diol
Mass and charge balanced.

The same reaction in each source database:
- KEGG: S-Adenosyl-L-methionine + 6-Geranylgeranyl-2-methylbenzene-1,4-diol <=> S-Adenosyl-L-homocysteine + 6-Geranylgeranyl-2,3-dimethylbenzene-1,4-diol
- MetaCyc: S-adenosyl-L-methionine + 2-methyl-6-geranylgeranyl-1,4-benzoquinol => S-adenosyl-L-homocysteine + 2,3-dimethyl-6-geranylgeranyl-1,4-benzoquinol + H+
- Rhea: 6-geranylgeranyl-2-methylbenzene-1,4-diol + S-adenosyl-L-methionine = 6-geranylgeranyl-2,3-dimethylbenzene-1,4-diol + S-adenosyl-L-homocysteine + H(+)
- ModelSEED: S-Adenosyl-L-methionine + 2-methyl-6-geranylgeranyl-1,4-benzoquinol = S-Adenosyl-homocysteine + H+ + 6-Geranylgeranyl-2,3-dimethylbenzene-1,4-diol

Names: S-adenosyl-L-methionine:6-geranylgeranyl-2-methylbenzene-1,4-diol C3-methyltransferase; 2-methyl-6-phytyl-1,4-hydroquinone methyltransferase
EC numbers: 2.1.1.295 (2-methyl-6-phytyl-1,4-hydroquinone methyltransferase)
Source identifiers: KEGG R10710, MetaCyc RXN-14917, Rhea 38007, ModelSEED rxn40447
MetaNetX MNXR114029
